MNXR168975: protein-serine/threonine phosphatase

Reaction: L-threonyl-[protein] + phosphate = O-phospho-L-threonyl-[protein] + H2O
Not balanced or not checked.
Compounds:
- L-threonyl-[protein] (MNXM1090235; rheaG:11060)
- phosphate (MNXM9; chebi:43474), HO4P, charge -2, SMILES [H]OP(=O)([O-])[O-]
- O-phospho-L-threonyl-[protein] (MNXM1090332; rheaG:11605)
- H2O (WATER; mnx:WATER), H2O, charge 0, SMILES [H]O[H]
EC numbers: 3.1.3.16 (protein-serine/threonine phosphatase)

The same reaction in each source database:
- Rhea 47004: O-phospho-L-threonyl-[protein] + H2O = L-threonyl-[protein] + phosphate
